A drug

[Properties]
* Formula: C19H27NO4
* Exact mass: 333.1940
* Mol weight: 333.42

[Efficacy]
* Antitussive, Narcotic

[Interactions]
* DDI search

The drug described above: Oxymetebanol (JAN)
KEGG drug D01496
Also called: Drotebanol (INN); Metebanyl (TN)

[Classification]
* Therapeutic category of drugs in Japan > 8  Narcotics > 81  Alkaloidal narcotics > 811  Opium alkaloids > 8119  Others
* Narcotics and psychotropics in Japan [br08308.html] > Narcotics by Cabinet Order Article 1 (163 substances)

[Comment]
* Opium alkaloid
* Therapeutic category: 8119
* Product: D01496<JP>

[Cross-references]
* CAS: 3176-03-2
* PubChem: 7848559
* ChEBI: 31951
* LigandBox: D01496
* NIKKAJI: J3.400B
